Tcfl5 (transcription factor-like 5 (basic helix-loop-helix))
Mus musculus, TRRUST v2

Content: regulatory links found by sentence-based text mining and checked by hand

Targets, direction not stated (1):
- Tcfl5 (transcription factor-like 5 (basic helix-loop-helix)): PMID 15585666
